SMAD4 (Homo sapiens): relations recorded in Comparative Toxicogenomics Database
This database curates links between chemicals and genes. Its gene-to-gene pairs are inferred by rule, often only because both genes are linked to the same chemical, so the cited papers may not show a direct effect.

SMAD4 controls expression of ATG12 [PMID 25268046]; ATG16L1 [PMID 25268046]; ATG3 [PMID 25268046]; BECN1 [PMID 25268046]; COL1A2 [PMID 11007770, 11114293, 11555647, 12446674, 12917425, 16025520 and 3 more]; SERPINE1 [PMID 9606191, 10199400, 10518526, 10557285, 11018023, 11427533 and 6 more].
SMAD4 has its expression controlled by AHR [PMID 31887333]; BMP4 [PMID 36453845]; BMP6 [PMID 24746831]; NOG [PMID 27188386]; SERPINB5 [PMID 16007219]; SOD1 [PMID 27629361]; TGFB1 [PMID 21337027, 35366062].
SMAD4 has its state changed by ABCB1 [PMID 15112361, 15580028]; OGA; SLC22A1 [PMID 15580028, 24947867]; SLCO1A2 [PMID 15580028, 24947867]; SLCO1B1 [PMID 15580028, 24947867]; SLCO1B3 [PMID 15580028, 24947867]; SLCO2A1 [PMID 15580028, 24947867]; SLCO2B1 [PMID 15580028, 24947867]; SLCO5A1 [PMID 15580028, 24947867]; TGFB1.
SMAD4 is affected by (-)-demecolcine [PMID 23649840]; 17beta-hydroxy-5alpha-androstan-3-one [PMID 16597033]; 2,3,7,8-tetrachlorodibenzodioxine [PMID 31887333]; 4,4'-sulfonyldiphenol [PMID 25912373]; Aroclor 1254 [PMID 16934159]; Arsenic [PMID 25304211]; CGP 52608 [PMID 28238834]; Copper [PMID 30911355]; Glucose [PMID 21367880, 31838053]; Glyphosate [PMID 17984146]; Isoangustone A [PMID 21367880]; N-methyl-4-phenylpyridinium [PMID 25234470]; Piplartine [PMID 35085581]; Resveratrol [PMID 18089832, 25721869, 27008654]; Vincristine [PMID 23649840]; aflatoxin B1 [PMID 27153756]; all-trans-retinoic acid [PMID 15498508, 21274875]; amlodipine [PMID 21337027]; benzo[a]pyrene diol epoxide I [PMID 20018196]; bisphenol A [PMID 33376534, 37567409]; cadmium atom [PMID 36453845]; carbamazepine [PMID 24752500, 25979313]; chelator [PMID 30911355]; copper(II) sulfate [PMID 19549813]; cyclosporin A [PMID 20106945].
SMAD4 is affected by deguelin [PMID 22986522]; diclofenac [PMID 24752500]; dimethyl sulfoxide [PMID 35366062]; dorsomorphin [PMID 27188386]; doxazosin [PMID 12771931, 16007219]; doxorubicin [PMID 18606404, 21337027, 29803840]; enzyme inhibitor [PMID 23301498]; ethanol [PMID 23378141]; fenofibrate [PMID 19593819]; galangin [PMID 25268046]; gallic acid [PMID 34408198]; glycyrrhizinic acid [PMID 33522686]; ivermectin [PMID 32959892]; lipopolysaccharide [PMID 35953652]; methylarsonous acid [PMID 24625837]; methylisothiazolinone [PMID 31629900]; methylmercury chloride [PMID 26272509, 28001369]; osthole [PMID 23603464]; ouabain [PMID 28795476]; paracetamol [PMID 22610607, 27761495]; phenylmercury acetate [PMID 26272509, 27188386]; picoxystrobin [PMID 33512557]; platycodin D [PMID 23603464]; quercetin [PMID 15580028]; rolipram [PMID 37020384].
SMAD4 is affected by sodium arsenite [PMID 12016162, 12760830]; streptozocin; tamibarotene [PMID 15498508]; testosterone enanthate [PMID 17440010]; trichostatin A [PMID 26272509, 27188386]; valproic acid [PMID 20546886, 21427059, 23179753, 24383497, 24935251, 25192806 and 4 more]; vanadyl sulfate [PMID 16330358]; vorinostat [PMID 27188386].
SMAD4 is in a complex with RORA; SMAD2 [PMID 9389648, 10199400, 11752591, 14681455, 15871923, 16123801 and 5 more]; SMAD3 [PMID 9732876, 10220381, 10575014, 10942775, 11432852, 11752591 and 11 more].